Compound: 6-Deoxy-6-sulfo-D-fructose
KEGG compound C20830

Properties:
- Formula: C6H12O8S
- Exact mass: 244.0253
- Mol weight: 244.22

Reactions:
- 6-Sulfo-beta-D-quinovose <=> 6-Deoxy-6-sulfo-D-fructose (R10765, EC 5.3.1.31)
- ATP + 6-Deoxy-6-sulfo-D-fructose <=> ADP + 6-Deoxy-6-sulfo-D-fructose 1-phosphate (R10970, EC 2.7.1.184)
- 6-Deoxy-6-sulfo-D-fructose + D-Glyceraldehyde 3-phosphate <=> (2S)-3-Sulfolactaldehyde + beta-D-Fructose 6-phosphate (R12731, EC 2.2.1.14)
- 6-Deoxy-6-sulfo-D-fructose + D-Glyceraldehyde 3-phosphate <=> D-Xylulose 5-phosphate + 4-Deoxy-4-sulfo-D-erythrose (R13000, EC 2.2.1.15)

Pathways:
- Sulfoquinovose metabolism (map00566)
- Metabolic pathways (map01100)

Modules:
- Sulfoquinovose degradation, sulfoglycolytic Embden-Meyerhof pathway, beta-sulfoquinovose => (S)-DHPS (M01049)
- Sulfoquinovose degradation, beta-sulfoquinovose => isethionate (M01052)

Cross-references:
- PubChem: 254741296
- PDB-CCD: RB8[PDBj]
